Organism: Saccharomyces cerevisiae S288C
Source: CYC2008 curated catalogue

Subunits:
BRE5
UBP3

Method: Two-hybrid,Affinity Capture-Western,Reconstituted Complex
References: PMID 12778054

Complex: Ubp3p/Bre5p complex